# D-Aldose
KEGG compound C00737
Also called: D-Aldose1; D-Aldose2

Properties
Formula: C6H12O6
Exact mass: 180.0634
Mol weight: 180.16

Reactions
D-Aldose + NAD+ <=> D-Aldonolactone + NADH + H+ (R02847, EC 1.1.1.121)
alpha-D-Aldosyl beta-D-fructoside + D-Aldose <=> D-Aldose + alpha-D-Aldosyl beta-D-fructoside (R04422, EC 2.4.1.162)

Comment
Generic compound in reaction hierarchy

Cross-references
PubChem: 4000
PDB-CCD: 4GL[PDBj] AFD[PDBj] ALL[PDBj] BGC[PDBj] BMA[PDBj] GAL[PDBj] GL0[PDBj] GLA[PDBj] GLC[PDBj] MAN[PDBj] SDY[PDBj] SHD[PDBj] ZCD[PDBj]
